Pathway model for studying the influence of drug-binding kinetics on EGF signaling in non-small cell lung cancer
Beyond Thermodynamics: Drug Binding Kinetics Could Influence Epidermal Growth Factor Signaling. Mayank Goyal, et al. J Med Chem. ;52(18):5582-5585. PMC2746254, F1

Pathway model for studying the influence of drug-binding kinetics on EGF signaling in non-small cell lung cancer. A:B represents a complex between A and B. A-P denotes the phosphorylated form of A and A-PP represents the doubly phosphorylated form of A. A* indicates the activated form of A. (Note: The single-direction arrows do not imply all reactions are unidirectional – some represent reversible reactions.)

Candidate Homo sapiens genes, from OCR of the figure and alias matching: PLCG2, EGFR, MAP2K1, MAP2K2, PRKD3, MAPK3, PRKCA, BRAF, PRKCG, EGF, PRKCH, MAPK1, PRKCQ, PRKCZ, PRKCD, PLCG1, PRKCI, PRKCB, ARAF, PRKCE, RAF1
